Organism: Arabidopsis thaliana
Source: PlantGSEA

Genes (10):
- BGLU34 (beta glucosidase 34)
- BGLU35 (beta glucosidase 35)
- ESP
- NSP1 (nitrile specifier protein 1)
- NSP2 (nitrile specifier protein 2)
- NSP3 (nitrile specifier protein 3)
- NSP4 (nitrile specifier protein 4)
- NSP5 (nitrile specifier protein 5)
- TGG1 (thioglucoside glucohydrolase 1)
- TGG2 (glucoside glucohydrolase 2)

Gene list: GLUCOSINOLATE_BREAKDOWN
glucosinolate breakdown
Collection: other
